Curated chemical-gene interactions, Comparative Toxicogenomics Database
Organism: Mus musculus

Interactions in context:
- the compound inhibits the reaction [Lipopolysaccharides results in increased expression of PTGS2 mRNA] (PMID 16101137)

Compound: creosol (MeSH C025390)
